Organism: Homo sapiens

Ligands in cell-cell communication lists:
- Adenosine triphosphate: listed by MEBOCOST, MetaLinksDB; metabolite receptor; metabolite activation
- CALM1 (Calmodulin-1): listed by CellTalkDB, LIANA consensus; PMID 31278385
- CALM3 (Calmodulin-3): listed by CellTalkDB, LIANA consensus; PMID 31278385
- Calcium: listed by MEBOCOST, MetaLinksDB; metabolite receptor; metabolite activation; score 930
- GSTM2 (Glutathione S-transferase Mu 2): listed by CellTalkDB, LIANA consensus; PMID 22406107
- S100A1 (Protein S100-A1): listed by CellTalkDB, LIANA consensus; PMID 22728873
- APOA1 (Apolipoprotein A-I): listed by NicheNet v1; predicted
- Carvedilol: listed by MetaLinksDB; metabolite activation; score 784
- Chloride ion: listed by MetaLinksDB; metabolite activation; score 806; score 791
- F2 (Prothrombin): listed by Qiao 2014
- KLK3 (Prostate-specific antigen): listed by NicheNet v1; predicted
- PCDH1 (Protocadherin-1): listed by NicheNet v1; predicted
- PF4V1 (Platelet factor 4 variant): listed by Qiao 2014
- PPBP (Platelet basic protein): listed by Qiao 2014
- TTR (Transthyretin): listed by Qiao 2014

Receptor: RYR2
Protein name: Ryanodine receptor 2